Pathway figure: Thalidomide bypasses the requirement of the TGFB1–endoglin–Alk-1 signaling pathway for vascular stability
Paper: Taking thalidomide out of rehab. Rosemary J Akhurst. Nat Med. 2010 Apr;16(4):370-372. PMC2917634, F1

Caption: Thalidomide bypasses the requirement of the TGF-β1–endoglin–Alk-1 signaling pathway for vascular stability. (a) In normal developing vessels, TGF-β1 signals via endoglin, TGF-β type I receptor and Alk-1, in a complicated positive feedback loop, to enhance endothelial cell–pericyte contact, vessel quiescence and stabilization. TGF-β1 also directly stimulates pericyte differentiation. (b) In HHT, signaling by the endoglin–Alk-1 receptor complex is reduced, disrupting this positive regulatory loop and leading to a breakdown of endothelial cell–pericyte contacts and increased angiogenesis. Thalidomide administration in HHT stimulates PDGF-B expression, independently of the TGF-β1–endoglin–Alk-1 pathway, thereby bypassing a requirement for this regulatory pathway in vessel stability. The quiescent state of the endothelial cell is re-established by molecular interactions between the closely apposed pericyte and endothelial cell and the downregulation of angiogenic factors, such as VEGF. The molecular interactions stimulated by the intimate cellular contact between endothelial cell and pericyte redresses the balance from active angiogenesis toward a stable functional blood vessel.
